5-Aminopentanamide (cpd00729) in ModelSEED biochemistry

formula C5H13N2O, charge 1, mass 117.0; SMILES NC(=O)CCCC[NH3+]; InChIKey OTIAVLWNTIXJDO-UHFFFAOYSA-O

Synonyms: 4-carbamoylbutan-1-aminium; 5-amino-5-oxopentan-1-aminium; 5-aminovaleramide; 5-ammmoniovaleramide; 5-ammmoniovaleramide cation; 5-ammoniopentanamide cation; delta-aminovaleramide

KEGG C00990; MetaCyc 5-AMINOPENTANAMIDE; ChEBI 58382; BiGG 5apentam

Formed in:
- O2 + L-Lysine => H2O + CO2 + 5-Aminopentanamide (rxn00312, EC 1.13.12.2)
Consumed in:
- H2O + 5-Aminopentanamide <=> NH3 + 5-Aminopentanoate (rxn01630, EC 3.5.1.30)